Equation: sarcosine + (6S)-5,6,7,8-tetrahydrofolate + O2 = (6R)-5,10-methylene-5,6,7,8-tetrahydrofolate + glycine + H2O2
Left side:
- sarcosine [sarcosine zwitterion]: CHEBI:57433; formula C3H7NO2, charge 0; SMILES C[NH2+]CC(=O)[O-]
- (6S)-5,6,7,8-tetrahydrofolate [(6S)-5,6,7,8-tetrahydrofolate(2−)]: CHEBI:57453; formula C19H21N7O6, charge -2; SMILES Nc1nc2c(c(=O)[nH]1)N[C@@H](CNc1ccc(C(=O)N[C@@H](CCC(=O)[O-])C(=O)[O-])cc1)CN2
- O2 [dioxygen]: CHEBI:15379; formula O2, charge 0; SMILES O=O
Right side:
- (6R)-5,10-methylene-5,6,7,8-tetrahydrofolate [(6R)-5,10-methylenetetrahydrofolate(2−)]: CHEBI:15636; formula C20H21N7O6, charge -2; SMILES Nc1nc2c(c(=O)[nH]1)N1CN(c3ccc(C(=O)N[C@@H](CCC(=O)[O-])C(=O)[O-])cc3)C[C@H]1CN2
- glycine [glycine zwitterion]: CHEBI:57305; formula C2H5NO2, charge 0; SMILES [NH3+]CC(=O)[O-]
- H2O2 [hydrogen peroxide]: CHEBI:16240; formula H2O2, charge 0; SMILES OO
Reaction SMILES (left to right): C[NH2+]CC(=O)[O-].NC1=NC2=C(N[C@@H](CNC3=CC=C(C(=O)N[C@@H](CCC(=O)[O-])C(=O)[O-])C=C3)CN2)C(=O)N1.O=O>>[H][C@]12CNC3=C(C(=O)NC(N)=N3)N1CN(C1=CC=C(C(=O)N[C@@H](CCC(=O)[O-])C(=O)[O-])C=C1)C2.[NH3+]CC(=O)[O-].[H]OO[H]
Status: approved, chemically balanced.

Enzymes curated in Swiss-Prot (16 proteins, 5 organisms):
- Corynebacterium sp. (strain P-1): soxB (P40875; experimental; PMID:3427080, PMID:9185627, PMID:11330998); soxD (Q46336; experimental; PMID:3427080, PMID:9185627, PMID:11330998); soxA (Q46337; experimental; PMID:3427080, PMID:9185627, PMID:11330998); soxG (Q46338; experimental; PMID:3427080, PMID:9185627, PMID:11330998)
- Corynebacterium sp. (strain U-96): soxG (Q50LE9; experimental; PMID:20675294, PMID:15914915); soxA (Q50LF0; experimental; PMID:20675294, PMID:15914915); soxD (Q50LF1; experimental; PMID:20675294, PMID:15914915); soxB (Q50LF2; experimental; PMID:20675294, PMID:15914915)
- Arthrobacter sp: soxG (Q9AGP0; by similarity); soxA (Q9AGP1; by similarity); soxD (Q9AGP2; by similarity); soxB (Q9AGP3; by similarity)
- Rhizobium meliloti (strain 1021) (Ensifer meliloti) (Sinorhizobium meliloti): soxA (O87386; by similarity); soxD (O87387; by similarity); soxB (O87388; by similarity)
- Rhodobacter capsulatus (strain ATCC BAA-309 / NBRC 16581 / SB1003): soxB (Q52671; by similarity)

Literature: PMID:9485355, PMID:9185627, PMID:7692961, PMID:6158947, PMID:7240129

Enzyme classification: EC 1.5.3.24, sarcosine oxidase (5,10-methylenetetrahydrofolate-forming)
Cross-references: MetaCyc RXN-22742
Rhea entry RHEA:70455.
